Organism: Homo sapiens

Receptors in cell-cell communication lists:
[this ligand] (Gap junction delta-4 protein): listed by NeuronChatDB; Gap junction protein

Ligand: GJD4
Protein name: Gap junction delta-4 protein